1,3-Dimethylurea (cpd15080) in ModelSEED biochemistry

formula C3H8N2O, charge 0, mass 88.0; SMILES CNC(=O)NC; InChIKey MGJKQDOBUOMPEZ-UHFFFAOYSA-N

Synonyms: N,N'-dimethylurea; N,N'-Dimethylurea; sym-dimethylurea

KEGG C16364; MetaCyc CPD-12484

Formed in:
- 3,6,8-Trimethylallantoin => Glyoxalate + Methylurea + 1,3-Dimethylurea (rxn07772)
- 2 H2O + 3,6,8-Trimethylallantoin => Glyoxalate + H+ + Methylurea + 1,3-Dimethylurea (rxn15711)
- H2O + 1,6,8-trimethylallantoate => Glyoxalate + Methylurea + 1,3-Dimethylurea (rxn45412)